A pathway curated in 2 organisms.

Members:
- Copper amine oxidase 1 (EC 1.4.3.-), 1 protein: cadaverine + O2 + H2O = 5-aminopentanal + H2O2 + NH4(+)
- Copper amine oxidase 2 (EC 1.4.3.-), 1 protein: cadaverine + O2 + H2O = 5-aminopentanal + H2O2 + NH4(+)
- Homospermidine oxidase (EC 1.4.3.27, 1.4.3.21, 1.4.3.22, 1.5.3.14, 1.4.3.10, 1.5.3.16), 1 protein: a primary methyl amine + O2 + H2O = an aldehyde + H2O2 + NH4(+); sym-homospermidine + 2 O2 + H2O = 1-formylpyrrolizidine + 2 H2O2 + 2 NH4(+); sym-homospermidine + O2 = N-(4-aminobutylpyrrolinium) ion + H2O2 + NH4(+); N-(4-aminobutylpyrrolinium) ion + O2 + H2O = N-(4-oxobutylpyrrolinium) ion + H2O2 + NH4(+); cadaverine + O2 + H2O = 5-aminopentanal + H2O2 + NH4(+); histamine + O2 + H2O = imidazole-4-acetaldehyde + H2O2 + NH4(+); spermidine + O2 + H2O = 4-aminobutanal + propane-1,3-diamine + H2O2; spermine + O2 + H2O = 3-aminopropanal + spermidine + H2O2; putrescine + O2 + H2O = 4-aminobutanal + H2O2 + NH4(+)

Pathway: Amine and polyamine degradation.
